Pathway figure: Innate Immunity against Leishmania Infections
Paper: Innate Immunity against Leishmania Infections. Prajwal Gurung, et al. Cell Microbiol. ;17(9):1286-1294. PMC4698274, F1
Automatic matches of the figure's words to Homo sapiens gene names (unchecked): C3, TLR2, MYD88, TLR3, NLRP3, TLR9, CASP1, IL1B, IL18

Caption: (A) Upon entry into the mammalian hosts, Leishmania parasites first come in contact with the complement system. Once the complement pathway is activated, C3b facilitates C5b-C9 membrane attack complex (MAC) on the Leishmania surface and lyses the parasite. Conversely, Leishmania virulence factor LPG inhibits MAC complex formation on the surface, while GP63 inactivates C3b (iC3b) and inhibits MAC complex. Opsonization of Leishmania by C3b and iC3b facilitates its uptake by CD11b and FcγR receptor on neutrophils and macrophages. (B) TLR2 and TLR4 on macrophage recognize Leishmania outside, whereas TLR3 and TLR9 recognizes Leishmania in the vacuole. Activation of TLRs activates the NFκB and MAP kinase signaling through MyD88 which is important for Leishmania clearance. In the cytoplasm, NLRP3 inflammasome senses Leishmania to produce IL-1β and IL-18, which can have diverse cellular functions depending on the genetic background of the host.
